Organism: Homo sapiens

Subunits:
Non-POU domain-containing octamer-binding protein (NONO, UniProt Q15233). DNA- and RNA binding protein, involved in several nuclear processes. Binds the conventional octamer sequence in double stranded DNA. Also binds single-stranded DNA and RNA at a site independent of the duplex site. Involved in pre-mRNA splicing, probably as an heterodimer with SFPQ. Interacts with U5 snRNA, probably by binding to a purine-rich sequence located on the 3' side of U5 snRNA stem 1b. The SFPQ-NONO heteromer associated with MATR3 may play a role in nuclear retention of defective RNAs. The SFPQ-NONO heteromer may be involved in DNA unwinding by modulating the function of topoisomerase I/TOP1. The SFPQ-NONO heteromer may be involved in DNA nonhomologous end joining (NHEJ) required for double-strand break repair and V(D)J recombination and may stabilize paired DNA ends. In vitro, the complex strongly stimulates DNA end joining, binds directly to the DNA substrates and cooperates with the Ku70/G22P1-Ku80/XRCC5 (Ku) dimer to establish a functional preligation complex. Nono is involved in transcriptional regulation. The SFPQ-NONO-NR5A1 complex binds to the CYP17 promoter and regulates basal and cAMP-dependent transcriptional avtivity. NONO binds to an enhancer element in long terminal repeats of endogenous intracisternal A particles (IAPs) and activates transcription
Splicing factor, proline- and glutamine-rich (SFPQ, UniProt P23246). DNA- and RNA binding protein, involved in several nuclear processes. Essential pre-mRNA splicing factor required early in spliceosome formation and for splicing catalytic step II, probably as an heteromer with NONO. Binds to pre-mRNA in spliceosome C complex, and specifically binds to intronic polypyrimidine tracts. Interacts with U5 snRNA, probably by binding to a purine-rich sequence located on the 3' side of U5 snRNA stem 1b. May be involved in a pre-mRNA coupled splicing and polyadenylation process as component of a snRNP-free complex with SNRPA/U1A. The SFPQ-NONO heteromer associated with MATR3 may play a role in nuclear retention of defective RNAs. SFPQ may be involved in homologous DNA pairing; in vitro, promotes the invasion of ssDNA between a duplex DNA and produces a D-loop formation. The SFPQ-NONO heteromer may be involved in DNA unwinding by modulating the function of topoisomerase I/TOP1; in vitro, stimulates dissociation of TOP1 from DNA after cleavage and enhances its jumping between separate DNA helices. The SFPQ-NONO heteromer may be involved in DNA nonhomologous end joining (NHEJ) required for double-strand break repair and V(D)J recombination and may stabilize paired DNA ends; in vitro, the complex strongly stimulates DNA end joining, binds directly to the DNA substrates and cooperates with the Ku70/G22P1-Ku80/XRCC5 (Ku) dimer to establish a functional preligation complex. SFPQ is involved in transcriptional regulation. Transcriptional repression is probably mediated by an interaction of SFPQ with SIN3A and subsequent recruitment of histone deacetylases (HDACs). The SFPQ-NONO/SF-1 complex binds to the CYP17 promoter and regulates basal and cAMP- dependent transcriptional avtivity. SFPQ isoform Long binds to the DNA binding domains (DBD) of nuclear hormone receptors, like RXRA and probably THRA, and acts as transcriptional corepressor in absence of hormone ligands. Binds the DNA sequence 5'-CTGAGTC-3' in the insulin-like growth factor response element (IGFRE) and inhibits IGF-I-stimulated transcriptional activity

Enzyme or complex: PSF-p54(nrb) complex